Organism: not recorded
Copies in the complex: 2

## Reactions catalysed
Cytidine triphosphate + D-4'-Phosphopantothenate + L-Cysteine => Cytidine monophosphate + Pyrophosphate + 4'-Phosphopantothenoylcysteine

Enzyme or complex: Phosphopantothenate--cysteine ligase (PPCS protein, PPCS, UniProt F1MFB8)